Pathway figure: Role of the FGF/FGFR signalling pathway in the development and progression of pancreatic cancer
Paper: Deciphering role of FGFR signalling pathway in pancreatic cancer. Xiaodiao Kang, et al. Cell Prolif. 2019 May;52(3):e12605. PMC6536421, F1
Candidate Mus musculus genes, from OCR of the figure and alias matching: ras, Ctnnb1, Apk, Mtor

Caption: Role of the FGF/FGFR signalling pathway in the development and progression of pancreatic cancer. Fibroblast growth factor (FGF) signalling pathway regulates numerous cellular processes such as cell proliferation, apoptosis, angiogenesis, migration, invasion and metastasis. FGF/FGFR could be regulated by Notch, N‐CAM and miRNAs. FGF/FGFR exhibits its physiological functions via regulation of its downstream targets. The chemical inhibitors of FGF/FGFR, antibodies and natural agents could block FGF signalling pathway. Thus, targeting FGF/FGFR could be an effective approach for the treatment of pancreatic cancer patients
